Organisms with evidence: Amorpha fruticosa
Source: PlantCyc 17.0

Reaction steps:
1. rot-2'-enonate + an oxidized electron carrier + H+ => rotenone + a reduced two electron carrier
   no enzyme is linked to this step in the database
2. rotenone + dioxygen + a reduced two electron carrier => amorphigenin + H2O + an oxidized electron carrier (EC 1.14.99)
   no enzyme is linked to this step in the database
3. rot-2'-enonate => 5'-hydroxy-rot-2'-enonate
   no enzyme is linked to this step in the database
4. 5'-hydroxy-rot-2'-enonate + an oxidized electron carrier + H+ => amorphigenin + a reduced two electron carrier
   no enzyme is linked to this step in the database
5. rot-2'-enonate => 4'-hydroxy-rot-2'-enonate
   no enzyme is linked to this step in the database
6. 4'-hydroxy-rot-2'-enonate + an oxidized electron carrier + H+ => amorphigenin + a reduced two electron carrier
   no enzyme is linked to this step in the database

Pathway name: rotenoid biosynthesis I

Identifier: PWY-5775
Pathway class: Rotenoid Biosynthesis
Linked pathways: rot-2'-enonate -> rot-2'-enonate biosynthesis
Expected taxonomic range: Fabaceae
References: PMID 11711058, 16332203, 4295606, 568944, 18155613, 8350086

Summary:
General Background Rotenoid compounds are a class of plant secondary metabolites that derive from isoflavones. They are commonly found in leguminous species, but also occur in other families, such as the Iridiceae (see refs in [PMID 11711058]). These compounds play a role in plant interactions with insects. But, they have also been extracted for use by humans. Rotenone, perhaps the most commonly known member of the family, has a long history of use as a fish poison, and it is also the major bioactive component of a commerically available insecticide [PMID 16332203]. Rotenone is also used in scientific experiments due to its ability to interfere with the electron transport chain [PMID 4295606] and it can also interfere with tubulin self-assembly [PMID 568944]. Other studies suggest that rotenone can promote Parkinson's Disease [PMID 18155613]. However, several rotenoids also have medicinal qualities. For example, amorphigenin [PMID 8350086], deguelin, and alpha-toxicarol [PMID 14765285, 17125241] seem to have anti-tumor effects. About This Pathway Rotenone and amorphigenin are two closely related rotenoid compounds that have been studied in Derris elliptica and Amorpha fruticosa, though they can be produced by other species [PMID 11711058, 17125241, 14733510]. An extensive series of radiotracer studies have elucidated the primary steps in the synthesis of rotenone and amorphigenin as they progress through the early stages of the isoflavone synthesis, and then undergo rotenoid-specific prenylation and cyclization steps. The biosynthesis of the common precursor to several rotenoids is depicted in rot-2'-enonate biosynthesis, whereas the specific steps required to produce several rotenoids identified in Amorpha fruticosa are shown here. Several other rotenoid compounds can be generated through modifications of rotenone, amorphigenin, or their precursors [PMID 11711058].
